A biochemical reaction

Equation:
D-Glucose 6-phosphate + Coenzyme F420 <=> D-Glucono-1,5-lactone 6-phosphate + Reduced coenzyme F420

Compounds:
* D-Glucose 6-phosphate (C00092, C6H13O9P)
* Coenzyme F420 (C00876, C29H36N5O18P)
* Reduced coenzyme F420 (C01080, C29H38N5O18P)
* D-Glucono-1,5-lactone 6-phosphate (C01236, C6H11O9P)

Substrate-product pairs:
* D-Glucose 6-phosphate / D-Glucono-1,5-lactone 6-phosphate (RC00066)
* Coenzyme F420 / Reduced coenzyme F420 (RC02628)

The reaction described above: D-glucose-6-phosphate:F420 1-oxidoreductase
KEGG reaction R09550

Enzymes:
* 1.1.99.35 soluble quinoprotein glucose dehydrogenase (EC 1.1.98.2)

Cross-references:
* RHEA: 27297
